MNXR195006: reaction in the MetaNetX namespace

Reaction: adenine + D-ribose 5-diphosphate = ADP + H2O
Not balanced or not checked.
EC numbers: 3.2.2

The same reaction in each source database:
- SABIO-RK 15585: ADP + H2O = Adenine + D-Ribose 5-diphosphate
